MNXR190368: Long-Chain-Fatty-Acid Coenzyme A Ligase

Reaction: nonadecanoyl-CoA + diphosphate + AMP = nonadecanoate + ATP + CoA
Mass and charge balanced.
Compounds:
- nonadecanoyl-CoA (MNXM1103983; chebi:75105), C40H68N7O17P3S, charge -4, SMILES CCCCCCCCCCCCCCCCCCC(=O)SCCNC(=O)CCNC(=O)[C@H](O)C(C)(C)COP(=O)([O-])OP(=O)([O-])OC[C@H]1O[C@@H](N2C=NC3=C2N=CN=C3N)[C@H](O)[C@@H]1OP(=O)([O-])[O-]
- diphosphate (MNXM11; chebi:33019), HO7P2, charge -3, SMILES [H]OP(=O)([O-])OP(=O)([O-])[O-]
- AMP (MNXM728294; chebi:456215), C10H12N5O7P, charge -2, SMILES NC1=NC=NC2=C1N=CN2[C@@H]1O[C@H](COP(=O)([O-])[O-])[C@@H](O)[C@H]1O
- nonadecanoate (MNXM1106852; chebi:78796), C19H37O2, charge -1, SMILES CCCCCCCCCCCCCCCCCCC(=O)[O-]
- ATP (MNXM3; chebi:30616), C10H12N5O13P3, charge -4, SMILES NC1=NC=NC2=C1N=CN2[C@@H]1O[C@H](COP(=O)([O-])OP(=O)([O-])OP(=O)([O-])[O-])[C@@H](O)[C@H]1O
- CoA (MNXM727276; chebi:57287), C21H32N7O16P3S, charge -4, SMILES CC(C)(COP(=O)([O-])OP(=O)([O-])OC[C@H]1O[C@@H](N2C=NC3=C2N=CN=C3N)[C@H](O)[C@@H]1OP(=O)([O-])[O-])[C@@H](O)C(=O)NCCC(=O)NCCS

The same reaction in each source database:
- BiGG HMR_0279 (Long-Chain-Fatty-Acid Coenzyme A Ligase): AMP C10H12N5O7P + Diphosphate + Nonadecanoyl Coenzyme A = ATP C10H12N5O13P3 + Coenzyme A + Nonadecanoic Acid
- BiGG HMR_2965 (Long-Chain-Fatty-Acid Coenzyme A Ligase): AMP C10H12N5O7P + Diphosphate + Nonadecanoyl Coenzyme A = Coenzyme A + ATP C10H12N5O13P3 + Nonadecanoic Acid
- Rhea 44092: nonadecanoate + ATP + CoA = nonadecanoyl-CoA + AMP + diphosphate
- VMH HMR_0279: ATP + Coenzyme A + Nonadecanoic acid => AMP + Diphosphate + Nonadecanoyl Coenzyme A
- VMH HMR_2965: ATP + Coenzyme A + Nonadecanoic acid => AMP + Diphosphate + Nonadecanoyl Coenzyme A
